Class: G protein-coupled receptor

Members:
- OX1 receptor: HCRTR1 (hypocretin receptor 1)
- OX2 receptor: HCRTR2 (hypocretin receptor 2)

Target family: Orexin receptors